MNXR174433: folic acid conjugase

Reaction: Peptides + L-glutamate = Protein-gamma-glutamates
Not balanced or not checked.
Compounds:
- Peptides (MNXM588971; seedM:cpd27839), *, charge 0, SMILES [*]
- L-glutamate (MNXM741173; chebi:29985), C5H8NO4, charge -1, SMILES [NH3+][C@@H](CCC(=O)[O-])C(=O)[O-]
- Protein-gamma-glutamates (MNXM680850; seedM:cpd27966), C5H7NO3*2, charge 0, SMILES [*][NH2+][C@H](CCC([*])=O)C(=O)[O-]
EC numbers: 3.4.19.9 (folate gamma-glutamyl hydrolase)

The same reaction in each source database:
- ModelSEED rxn18077 (folic acid conjugase; 3.4.19.9-RXN.c; carboxypeptidase G; conjugase; folate conjugase; gamma-Glu-X carboxypeptidase; gamma-glutamyl hydrolase; lysosomal gamma-glutamyl carboxypeptidase; poly(gamma-glutamic acid) endohydrolase; poly(glutamic acid) hydrolase II; polyglutamate hydrolase; pteroyl-poly-gamma-glutamate hydrolase; pteroylpoly-gamma-glutamyl hydrolase): Protein-gamma-glutamates = L-Glutamate + Peptides
